RHEA:65772: isoproturon + 2 reduced [2Fe-2S]-[ferredoxin] + O2 + 2 H(+) = 1-methyl-3-[4-(propan-2-yl)phenyl]urea + formaldehyde + 2 oxidized [2Fe-2S]-[ferredoxin] + H2O

Left side:
- isoproturon: CHEBI:6049; formula C12H18N2O, charge 0; SMILES CC(C)c1ccc(NC(=O)N(C)C)cc1
- O2 [dioxygen]: CHEBI:15379; formula O2, charge 0; SMILES O=O
- 2 x reduced [2Fe-2S]-[ferredoxin]: GENERIC:10001; reactive part [2Fe-2S](1+) (CHEBI:33738)
- 2 x H(+) [hydron]: CHEBI:15378; formula H, charge 1; SMILES [H+]
Right side:
- 1-methyl-3-[4-(propan-2-yl)phenyl]urea [isoproturon-monodemethyl]: CHEBI:83468; formula C11H16N2O, charge 0; SMILES CNC(=O)Nc1ccc(C(C)C)cc1
- formaldehyde: CHEBI:16842; formula CH2O, charge 0; SMILES C=O
- H2O [water]: CHEBI:15377; formula H2O, charge 0; SMILES O
- 2 x oxidized [2Fe-2S]-[ferredoxin]: GENERIC:10000; reactive part [2Fe-2S](2+) (CHEBI:33737)
Reaction SMILES (left to right): CC(C)C1=CC=C(NC(=O)N(C)C)C=C1.S1[Fe]S[Fe+]1.S1[Fe]S[Fe+]1.O=O.[H+].[H+]>>CNC(=O)NC1=CC=C(C(C)C)C=C1.[H]C([H])=O.S1[Fe+]S[Fe+]1.S1[Fe+]S[Fe+]1.[H]O[H]
Status: approved, chemically balanced.
Cross-references: MetaCyc RXN-21354
Specific form of: a 1,1-dimethyl-3-phenylurea + 2 reduced [2Fe-2S]-[ferredoxin] + O2 + 2 H(+) = a 1-methyl-3-phenylurea + formaldehyde + 2 oxidized [2Fe-2S]-[ferredoxin] + H2O (RHEA:65768)

Enzymes curated in Swiss-Prot (2 proteins, 1 organisms):
- Sphingobium sp. (strain YBL2): pdmA, N,N-dimethyl phenylurea N-demethylase subunit alpha (S5RR11; physiological direction left-to-right; experimental; PMID:24123738); pdmB, N,N-dimethyl phenylurea N-demethylase subunit beta (S5SC42; physiological direction left-to-right; experimental; PMID:24123738)

Literature: PMID:24123738
